Reaction: L-leucine + L-histidine + L-phenylalanine = Phe-Leu-His + 2 H2O
Mass and charge balanced.
Compounds:
- L-leucine (MNXM1106761; chebi:57427), C6H13NO2, charge 0, SMILES CC(C)C[C@H]([NH3+])C(=O)[O-]
- L-histidine (MNXM1107769; chebi:57595), C6H9N3O2, charge 0, SMILES [NH3+][C@@H](CC1=CNC=N1)C(=O)[O-]
- L-phenylalanine (MNXM741664; chebi:58095), C9H11NO2, charge 0, SMILES [NH3+][C@@H](CC1=CC=CC=C1)C(=O)[O-]
- Phe-Leu-His (MNXM744836; chebi:161647), C21H29N5O4, charge 0, SMILES CC(C)C[C@H](NC(=O)[C@@H](N)CC1=CC=CC=C1)C(=O)N[C@@H](CC1=CN=CN1)C(=O)O
- H2O (WATER; mnx:WATER), H2O, charge 0, SMILES [H]O[H]

The same reaction in each source database:
- BiGG: L-Histidine + L-Leucine + L-Phenylalanine = 2 H2O H2O + Phenylalanyl-Leucyl-Histidine
- VMH: 2 Water + Phenylalanyl-Leucyl-Histidine => L-histidine + L-leucine + L-phenylalanine

Names: Metabolism (Formation/Degradation) of PheLeuHis

Source identifiers: BiGG PHELEUHISr, VMH PHELEUHISr
MetaNetX MNXR160648
